MNXR122778: RXN-9362.c

Reaction: S-adenosyl-L-homocysteine + menaquinol-11 + H(+) = S-adenosyl-L-methionine + 2-demethylmenaquinol-11
Mass and charge balanced.
Compounds:
- S-adenosyl-L-homocysteine (MNXM1102167; chebi:57856), C14H20N6O5S, charge 0, SMILES NC1=NC=NC2=C1N=CN2[C@@H]1O[C@H](CSCC[C@H]([NH3+])C(=O)[O-])[C@@H](O)[C@H]1O
- menaquinol-11 (MNXM12230; chebi:84547), C66H98O2, charge 0, SMILES CC(C)=CCC/C(C)=C/CC/C(C)=C/CC/C(C)=C/CC/C(C)=C/CC/C(C)=C/CC/C(C)=C/CC/C(C)=C/CC/C(C)=C/CC/C(C)=C/CC/C(C)=C/CC1=C(C)C(O)=C2C=CC=CC2=C1O
- H(+) (MNXM1; mnx:PROTON), H, charge 1, SMILES [H+]
- S-adenosyl-L-methionine (MNXM1363767; chebi:59789), C15H23N6O5S, charge 1, SMILES C[S+](CC[C@H]([NH3+])C(=O)[O-])C[C@H]1O[C@@H](N2C=NC3=C2N=CN=C3N)[C@H](O)[C@@H]1O
- 2-demethylmenaquinol-11 (MNXM8524; chebi:84548), C65H96O2, charge 0, SMILES CC(C)=CCC/C(C)=C/CC/C(C)=C/CC/C(C)=C/CC/C(C)=C/CC/C(C)=C/CC/C(C)=C/CC/C(C)=C/CC/C(C)=C/CC/C(C)=C/CC/C(C)=C/CC1=CC(O)=C2C=CC=CC2=C1O
EC numbers: 2.1.1.163 (demethylmenaquinone methyltransferase)

The same reaction in each source database:
- MetaCyc RXN-9362: S-adenosyl-L-methionine + demethylmenaquinol-11 => menaquinol-11 + S-adenosyl-L-homocysteine + H+
- Rhea 44788: 2-demethylmenaquinol-11 + S-adenosyl-L-methionine = menaquinol-11 + S-adenosyl-L-homocysteine + H(+)
- ModelSEED rxn25519 (RXN-9362.c): S-Adenosyl-L-methionine + DMKH2-11 = S-Adenosyl-homocysteine + H+ + MKH2-11
